cardamonin
Mus musculus, Comparative Toxicogenomics Database, MeSH C436747

Interactions in context:
- cardamonin inhibits the reaction [Lipopolysaccharides results in increased secretion of IL1B protein] (PMID 22696397)
- cardamonin inhibits the reaction [Lipopolysaccharides results in increased secretion of IL6 protein] (PMID 22696397)
- cardamonin inhibits the reaction [Lipopolysaccharides results in increased activity of MPO protein] (PMID 22696397)
- cardamonin inhibits the reaction [Lipopolysaccharides results in increased secretion of TNF protein] (PMID 22696397)
